# NUCKS1 (nuclear casein kinase and cyclin dependent kinase substrate 1)

Organism: Homo sapiens
Source: CollecTRI2
Regulator class: transcription cofactor
Content: signed links from curated resources and from text mining of abstracts (ExTRI2); counts in brackets are statements of an increase or a decrease

Activated targets (6):
- IGF1R (insulin like growth factor 1 receptor): ExTRI2 (2 up, 0 down); PMID 30371738
- CDK1 (cyclin dependent kinase 1): ExTRI2 (2 up, 0 down); PMID 33380837
- ASNS (asparagine synthetase (glutamine-hydrolyzing)): ExTRI2; PMID 37528150
- RAD54L (RAD54 like): ExTRI2; PMID 32876692
- VEGFA (vascular endothelial growth factor A): ExTRI2 (2 up, 0 down); PMID 37582772, 28412246
- DNAH8 (dynein axonemal heavy chain 8): ExTRI2; PMID 32876692

Repressed targets (3):
- CDKN1A (cyclin dependent kinase inhibitor 1A): ExTRI2; PMID 34845229
- DCTN6 (dynactin subunit 6): ExTRI2; PMID 34845229
- SKP2 (S-phase kinase associated protein 2): ExTRI2 (1 up, 1 down); PMID 34845229

Targets with no sign in the literature, given a positive sign by the database's default rules (2):
- AKT1 (AKT serine/threonine kinase 1): ExTRI2; PMID 31914803, 38049814
- INSR (insulin receptor): ExTRI2, GOA; PMID 26205492, 24931609
